apicidin F biosynthesis

10 reactions in ModelSEED biochemistry, ordered through shared intermediates.

1. unnamed reaction (rxn41089): L-2-amino-8-hydroxyoctanoate => L-2-aminooctanedioate
2. unnamed reaction (rxn42832): 3 ATP + L-Phenylalanine + L-2-aminooctanedioate + 9-N-methoxy-tryptophan + CPD-17983 <=> 3 PPi + 3 AMP + 3 H+ + CPD-17990
3. unnamed reaction (rxn44528): CPD-17990 <=> ACP + apicidin F
4. unnamed reaction (rxn42002): NADPH + O2 + L-Tryptophan + H+ => H2O + NADP + 9-N-hydroxy-L-tryptophan
5. unnamed reaction (rxn47986): S-Adenosyl-L-methionine + 9-N-hydroxy-L-tryptophan <=> S-Adenosyl-homocysteine + H+ + 9-N-methoxy-tryptophan
6. unnamed reaction (rxn44307): L-Lysine => delta1-Piperideine-6-L-carboxylate
7. unnamed reaction (rxn45861): NADPH + 2 H+ + delta1-Piperideine-6-L-carboxylate => NADP + L-Pipecolate
8. unnamed reaction (rxn43367): ATP + L-Pipecolate + ACP <=> PPi + AMP + CPD-17983
9. unnamed reaction (rxn46717): L-2-amino-8-hydroxyoctanoate => 2-oxooctanoate
10. unnamed reaction (rxn48029): 2-oxooctanoate => Acetyl-CoA + 3 Malonyl-CoA

Classes: Cyclopeptide Biosynthesis; Antibiotic Biosynthesis; Secondary Metabolite Biosynthesis